# Aminodeoxychorismate lyase (pabC, PA2964); also called 4-amino-4-deoxychorismate lyase, ADC lyase, ADCL

Organism: Pseudomonas aeruginosa PAO1
General function: Involved in 4-amino-4-deoxychorismate lyase activity
Specific function: Converts 4-amino-4-deoxychorismate into 4-aminobenzoate (PABA) and pyruvate

## Metabolites
4-Amino-4-deoxychorismate; Hydrogen ion; p-Aminobenzoic acid; Pyruvic acid

## Gene Ontology
Function: 4-amino-4-deoxychorismate lyase activity; binding; carbon-carbon lyase activity; catalytic activity; cofactor binding; lyase activity; oxo-acid-lyase activity; pyridoxal phosphate binding
Process: cellular amino acid and derivative metabolic process; cellular amino acid biosynthetic process; cellular amino acid metabolic process; cellular metabolic process; folic acid biosynthetic process; metabolic process